Regulator: maraviroc
Type: chemical
Organism: Homo sapiens
Identifier: CHEBI:63608

Targets:
maraviroc (chemical) down-regulates CCL3 by chemical inhibition. Other
maraviroc (chemical) down-regulates CCL4L1 by chemical inhibition. Other
maraviroc (chemical) down-regulates CCL5 by chemical inhibition. Other
maraviroc (chemical) down-regulates CCR5 by chemical inhibition. Other